B4GALT4, UDP-Gal:betaGlcNAc beta 1,4- galactosyltransferase, polypeptide 4 (Homo sapiens)
============================================================

Lipid-related gene in the LIPID MAPS Proteome Database (LMP002750). Gene ID 8702. UniProt O60513.

Synonyms: B4Gal-T4; beta4Gal-T4
Map Location: 3q13.3
Summary: This gene is one of seven beta-1,4-galactosyltransferase (beta4GalT) genes. They encode type II membrane-bound glycoproteins that appear to have exclusive specificity for the donor substrate UDP-galactose; all transfer galactose in a beta1,4 linkage to similar acceptor sugars: GlcNAc, Glc, and Xyl. Each beta4GalT has a distinct function in the biosynthesis of different glycoconjugates and saccharide structures. As type II membrane proteins, they have an N-terminal hydrophobic signal sequence that directs the protein to the Golgi apparatus and which then remains uncleaved to function as a transmembrane anchor. By sequence similarity, the beta4GalTs form four groups: beta4GalT1 and beta4GalT2, beta4GalT3 and beta4GalT4, beta4GalT5 and beta4GalT6, and beta4GalT7. The enzyme encoded by this gene appears to mainly play a role in glycolipid biosynthesis. Two alternatively spliced transcript variants have been found for this gene. [provided by RefSeq, Jul 2008]
KEGG pathways: Glycosaminoglycan biosynthesis - keratan sulfate
Reactome pathways: Keratan sulfate biosynthesis; N-Glycan antennae elongation
GO function: transferase activity, transferring glycosyl groups (IEA)
GO process: carbohydrate metabolic process (IEA)
Domains: Beta-1,4-galactosyltransferase; Galactosyltransferase, C-terminal; Galactosyltransferase, N-terminal; Nucleotide-diphospho-sugar transferases